Tigar (MGI:MGI:2442752)
GO-CAM causal activity model. Organism: Mus musculus.

Annotated activities:
- Tigar has fructose-2,6-bisphosphate 2-phosphatase activity; occurs in cardiac muscle cell [mutant phenotype: PMID 20935145]
- Tigar acts causally upstream of or within intestinal epithelial cell development [mutant phenotype: PMID 23726973]
- Tigar acts causally upstream of or within response to xenobiotic stimulus [mutant phenotype: PMID 23726973]
- Tigar acts causally upstream of or within negative regulation of glycolytic process (occurs in cardiac muscle cell) [direct assay: PMID 20935145]
- Tigar acts causally upstream of or within negative regulation of reactive oxygen species metabolic process [mutant phenotype: PMID 22044588]
- Tigar acts causally upstream of or within fructose 2,6-bisphosphate metabolic process (occurs in cardiac muscle cell) [mutant phenotype: PMID 20935145]
- Tigar acts causally upstream of or within response to gamma radiation [mutant phenotype: PMID 23726973]
- Tigar acts causally upstream of or within positive regulation of cardiac muscle cell apoptotic process [mutant phenotype: PMID 22044588]
- Tigar acts causally upstream of or within negative regulation of kinase activity (occurs in cardiac muscle cell) [curator inference: PMID 20935145]
- Tigar acts causally upstream of or within negative regulation of glucose catabolic process to lactate via pyruvate (occurs in cardiac muscle cell) [mutant phenotype: PMID 20935145]
- Tigar acts causally upstream of or within negative regulation of mitophagy [mutant phenotype: PMID 22044588]